# starch degradation locus of Geobacillus kaustophilus (PUL0268)

Experimentally studied polysaccharide utilization locus (dbCAN-PUL).
Substrate: starch
Direction: degradation
Organism: Geobacillus kaustophilus
Genome: BA000043.1, 726823-732934
Loci: GK0704-GK0708
Evidence: Northern Blot, promoter assay
PMID: 23793634
CAZyme families: GH13_45
Paper: Polysaccharide-degrading thermophiles generated by heterologous gene expression in Geobacillus kaustophilus HTA426. 23793634, Appl Environ Microbiol. 2013 Sep;79(17):5151-8. doi: 10.1128/AEM.01506-13. Epub 2013 Jun 21.

Thermophiles have important advantages over mesophiles as host organisms for high-temperature bioprocesses, functional production of thermostable enzymes, and efficient expression of enzymatic activities in vivo. To capitalize on these advantages of thermophiles, we describe here a new inducible gene expression system in the thermophile Geobacillus kaustophilus HTA426. Six promoter regions in the HTA426 genome were identified and analyzed for expression profiles using beta-galactosidase reporter assay. This analysis identified a promoter region upstream of a putative amylose-metabolizing gene cluster that directed high-level expression of the reporter gene. The expression was >280-fold that without a promoter and was further enhanced 12-fold by maltose addition. In association with a multicopy plasmid, this promoter region was used to express heterologous genes. Several genes, including a gene whose product was insoluble when expressed in Escherichia coli, were successfully expressed as soluble proteins, with yields of 0.16 to 59 mg/liter, and conferred new functions to G. kaustophilus strains. Remarkably, cellulase and alpha-amylase genes conferred the ability to degrade cellulose paper and insoluble starch at high temperatures, respectively, generating thermophiles with the potential to degrade plant biomass. Our results demonstrate that this novel expression system expands the potential applications of G. kaustophilus.

Genes in order:

GK0704, 1-1275 (+): transporter, TC 3.A.1.1.2
GK0705, 1345-2625 (+): transporter, TC 3.A.1.1.2
GK0706, 2625-3467 (+): transporter, TC 3.A.1.1.2
GK0707, 3533-5074 (+): CAZyme, GH13_45
GK0708, 5093-6112 (+): transcription factor, LacI,DBD-SUPERFAMILY + 0036955